Lead (part 5 of 6)
Mus musculus, Comparative Toxicogenomics Database, MeSH D007854

- [[lead acetate results in increased abundance of Lead] which affects DNA methylation on cytosine] which results in increased methylation of UNC5CL intron, in Heart (PMID 33445541)
- [lead acetate results in increased abundance of Lead] which affects DNA methylation on cytosine within a CG sequence, in Hippocampus (PMID 29481626)
- [lead acetate results in increased abundance of Lead] which affects DNA methylation on cytosine within a CG sequence, in Frontal Lobe (PMID 29481626)
- [lead acetate results in increased abundance of Lead] which affects DNA methylation or demethylation, in Heart (PMID 33445541)
- [[lead acetate results in increased abundance of Lead] which affects endoplasmic reticulum calcium ion homeostasis] which affects the localization of Calcium, in Microglia, Cell Line, Endoplasmic Reticulum (PMID 36308466)
- Lead affects enterocyte differentiation, in Intestines, Adult Stem Cells, Organoids (PMID 38563870)
- Lead results in decreased exploration behavior (PMID 35760230)
- [lead acetate results in increased abundance of Lead] which affects glucose metabolic process, in Testis (PMID 34508822)
- [[lead acetate results in increased abundance of Lead] which affects glucose metabolic process] which results in decreased abundance of Glucose, in Testis (PMID 34508822)
- [Zinc Acetate results in increased abundance of Zinc] inhibits the reaction [[[lead acetate results in increased abundance of Lead] which affects glucose metabolic process] which results in decreased abundance of Glucose], in Testis (PMID 34508822)
- [cupric chloride results in increased abundance of Copper] promotes the reaction [[[lead acetate results in increased abundance of Lead] which affects glutathione metabolic process] which results in decreased abundance of Glutathione], in Neurons, Cell Line, Transformed (PMID 40010429)
- [lead acetate results in increased abundance of Lead] promotes the reaction [[[cupric chloride results in increased abundance of Copper] which affects glutathione metabolic process] which results in decreased abundance of Glutathione], in Neurons, Cell Line, Transformed (PMID 40010429)
- [lead acetate results in increased abundance of Lead] which affects glutathione metabolic process, in Testis (PMID 34508822)
- [lead acetate results in increased abundance of Lead] which affects glutathione metabolic process, in Neurons, Cell Line, Transformed (PMID 40010429)
- [[lead acetate results in increased abundance of Lead] which affects glutathione metabolic process] which results in decreased abundance of Glutathione, in Testis (PMID 34508822)
- [[lead acetate results in increased abundance of Lead] which affects glutathione metabolic process] which results in decreased abundance of Glutathione, in Neurons, Cell Line, Transformed (PMID 40010429)
- [Zinc Acetate results in increased abundance of Zinc] inhibits the reaction [[[lead acetate results in increased abundance of Lead] which affects glutathione metabolic process] which results in decreased abundance of Glutathione], in Testis (PMID 34508822)
- Lead affects glutathione peroxidase activity, in Liver (PMID 23424868)
- Lead affects glutathione peroxidase activity, in Kidney (PMID 23424868)
- Resveratrol affects the reaction [Lead affects glutathione peroxidase activity], in Liver (PMID 23424868)
- Resveratrol affects the reaction [Lead affects glutathione peroxidase activity], in Kidney (PMID 23424868)
- Lead results in increased grooming behavior (PMID 35760230)
- Lead affects histone H3-K27 trimethylation, in Frontal Lobe (PMID 28712943)
- Lead results in decreased histone H3-K27 trimethylation, in Brain (PMID 27239543)
- Lead results in increased histone H3-K27 trimethylation, in Hippocampus (PMID 28712943)
- Lead results in increased histone H3-K4 dimethylation, in Brain (PMID 27239543)
- Lead results in increased histone H3-K4 trimethylation, in Hippocampus (PMID 28712943)
- Lead results in increased histone H3-K4 trimethylation, in Frontal Lobe (PMID 28712943)
- Lead affects histone H3-K9 acetylation, in Frontal Lobe (PMID 28712943)
- Lead affects histone H3-K9 acetylation, in Hippocampus (PMID 28712943)
- Lead results in increased histone H3-K9 acetylation, in Brain (PMID 27239543)
- Lead affects histone H3-K9 dimethylation, in Frontal Lobe (PMID 28712943)
- Lead results in increased histone H3-K9 dimethylation, in Hippocampus (PMID 28712943)
- fisetin inhibits the reaction [[Lead results in increased import into nucleus] which results in increased import of and affects the localization of RELA protein], in Brain (PMID 31539617)
- Lead results in increased import into nucleus, in Brain (PMID 31539617)
- [Lead results in increased import into nucleus] which results in increased import of and affects the localization of RELA protein, in Brain (PMID 31539617)
- [lead acetate results in increased abundance of Lead] which results in decreased lactate dehydrogenase activity, in Testis (PMID 34508822)
- [Zinc Acetate results in increased abundance of Zinc] inhibits the reaction [[lead acetate results in increased abundance of Lead] which results in decreased lactate dehydrogenase activity], in Testis (PMID 34508822)
- [lead acetate results in increased abundance of Lead] which affects lactate metabolic process, in Testis (PMID 34508822)
- [[lead acetate results in increased abundance of Lead] which affects lactate metabolic process] which results in decreased abundance of Lactic Acid, in Testis (PMID 34508822)
- [lead nitrate results in increased abundance of Lead] which affects lactate metabolic process, in Insulin-Secreting Cells, Cells, Cultured (PMID 33038468)
- [[lead nitrate results in increased abundance of Lead] which affects lactate metabolic process] which results in increased abundance of Lactic Acid, in Insulin-Secreting Cells, Cells, Cultured (PMID 33038468)
- [Zinc Acetate results in increased abundance of Zinc] inhibits the reaction [[[lead acetate results in increased abundance of Lead] which affects lactate metabolic process] which results in decreased abundance of Lactic Acid], in Testis (PMID 34508822)
- [[Zinc Acetate results in increased abundance of Zinc] which affects lead ion transport] results in decreased uptake of [lead acetate results in increased abundance of Lead], in Blood (PMID 34508822)
- [[Zinc Acetate results in increased abundance of Zinc] which affects lead ion transport] results in decreased uptake of [lead acetate results in increased abundance of Lead], in Testis (PMID 34508822)
- Dietary Fats promotes the reaction [Lead results in decreased learning] (PMID 34742682)
- fisetin inhibits the reaction [Lead results in decreased learning] (PMID 31539617)
- [lead acetate results in increased abundance of Lead] which results in decreased learning (PMID 36308466)
- Lead promotes the reaction [Dietary Fats results in decreased learning] (PMID 34742682)
- Lead results in decreased learning (PMID 31539617, 34742682)
- Lead results in decreased learning, in Hippocampus (PMID 38160928)
- N-(1,2,3,5,6,7-hexahydro-S-indacen-4-ylcarbamoyl)-4-(2-hydroxy-2-propanyl)-2-furansulfonamide inhibits the reaction [[lead acetate results in increased abundance of Lead] which results in decreased learning] (PMID 36308466)
- NLRP3 gene mutant form inhibits the reaction [[lead acetate results in increased abundance of Lead] which results in decreased learning] (PMID 36308466)
- Tretinoin inhibits the reaction [Dietary Fats promotes the reaction [Lead results in decreased learning]] (PMID 34742682)
- Tretinoin inhibits the reaction [Lead promotes the reaction [Dietary Fats results in decreased learning]] (PMID 34742682)
- [lead acetate results in increased abundance of Lead] which results in decreased learning or memory, in Hippocampus (PMID 32058320)
- [lead acetate results in increased abundance of Lead] which results in increased leukocyte migration involved in inflammatory response, in Liver (PMID 38180308)
- [[Microplastics results in increased abundance of [Polyvinyl Chloride co-treated with Polyethylene]] co-treated with [lead acetate results in increased abundance of Lead]] results in increased leukocyte migration involved in inflammatory response, in Liver (PMID 38180308)
- [[lead acetate co-treated with Lead] affects lipid catabolic process] which results in increased abundance of Malondialdehyde, in Testis (PMID 34508822)
- [lead acetate results in increased abundance of Lead] which affects lipid catabolic process, in Testis (PMID 34508822)
- [Zinc Acetate results in increased abundance of Zinc] inhibits the reaction [[[lead acetate co-treated with Lead] affects lipid catabolic process] which results in increased abundance of Malondialdehyde], in Testis (PMID 34508822)
- [[Microplastics results in increased abundance of [Polyvinyl Chloride co-treated with Polyethylene]] co-treated with [lead acetate results in increased abundance of Lead]] affects lipid metabolic process, in Serum (PMID 38180308)
- [[[Microplastics results in increased abundance of [Polyvinyl Chloride co-treated with Polyethylene]] co-treated with [lead acetate results in increased abundance of Lead]] affects lipid metabolic process] which results in increased abundance of Cholesterol, LDL, in Serum (PMID 38180308)
- Acetylcysteine inhibits the reaction [[cupric chloride results in increased abundance of Copper] promotes the reaction [[[lead acetate results in increased abundance of Lead] which results in increased lipid oxidation] which results in increased abundance of Malondialdehyde]], in Neurons, Cell Line, Transformed (PMID 40010429)
- Acetylcysteine inhibits the reaction [[lead acetate results in increased abundance of Lead] promotes the reaction [[[cupric chloride results in increased abundance of Copper] which results in increased lipid oxidation] which results in increased abundance of Malondialdehyde]], in Neurons, Cell Line, Transformed (PMID 40010429)
- [cupric chloride results in increased abundance of Copper] promotes the reaction [[[lead acetate results in increased abundance of Lead] which results in increased lipid oxidation] which results in increased abundance of Malondialdehyde], in Neurons, Cell Line, Transformed (PMID 40010429)
- [lead acetate results in increased abundance of Lead] promotes the reaction [[[cupric chloride results in increased abundance of Copper] which results in increased lipid oxidation] which results in increased abundance of Malondialdehyde], in Neurons, Cell Line, Transformed (PMID 40010429)
- [lead acetate results in increased abundance of Lead] which results in increased lipid oxidation, in Testis (PMID 36484981)
- [lead acetate results in increased abundance of Lead] which results in increased lipid oxidation, in Spermatozoa (PMID 36484981)
- [lead acetate results in increased abundance of Lead] which results in increased lipid oxidation, in Neurons, Cell Line, Transformed (PMID 40010429)
- [[lead acetate results in increased abundance of Lead] which results in increased lipid oxidation] which results in increased abundance of Malondialdehyde, in Neurons, Cell Line, Transformed (PMID 40010429)
- [[lead acetate results in increased abundance of Lead] which results in increased lipid oxidation] which results in increased abundance of Thiobarbituric Acid Reactive Substances, in Testis (PMID 36484981)
- [[lead acetate results in increased abundance of Lead] which results in increased lipid oxidation] which results in increased abundance of Thiobarbituric Acid Reactive Substances, in Spermatozoa (PMID 36484981)
- Lead results in increased lipid oxidation, in Podocytes (PMID 32678766)
- [Lead results in increased lipid oxidation] which results in increased abundance of Malondialdehyde, in Podocytes (PMID 32678766)
- mitoquinone inhibits the reaction [[cupric chloride results in increased abundance of Copper] promotes the reaction [[[lead acetate results in increased abundance of Lead] which results in increased lipid oxidation] which results in increased abundance of Malondialdehyde]], in Neurons, Cell Line, Transformed (PMID 40010429)
- mitoquinone inhibits the reaction [[lead acetate results in increased abundance of Lead] promotes the reaction [[[cupric chloride results in increased abundance of Copper] which results in increased lipid oxidation] which results in increased abundance of Malondialdehyde]], in Neurons, Cell Line, Transformed (PMID 40010429)
- Taurine inhibits the reaction [[[lead acetate results in increased abundance of Lead] which results in increased lipid oxidation] which results in increased abundance of Thiobarbituric Acid Reactive Substances], in Testis (PMID 36484981)
- Taurine inhibits the reaction [[[lead acetate results in increased abundance of Lead] which results in increased lipid oxidation] which results in increased abundance of Thiobarbituric Acid Reactive Substances], in Spermatozoa (PMID 36484981)
- tetrathiomolybdate inhibits the reaction [[cupric chloride results in increased abundance of Copper] promotes the reaction [[[lead acetate results in increased abundance of Lead] which results in increased lipid oxidation] which results in increased abundance of Malondialdehyde]], in Neurons, Cell Line, Transformed (PMID 40010429)
- tetrathiomolybdate inhibits the reaction [[lead acetate results in increased abundance of Lead] promotes the reaction [[[cupric chloride results in increased abundance of Copper] which results in increased lipid oxidation] which results in increased abundance of Malondialdehyde]], in Neurons, Cell Line, Transformed (PMID 40010429)
- [lead chloride results in increased abundance of Lead] which affects maintenance of cell number, in CA1 Region, Hippocampal (PMID 30836164)
- [lead chloride results in increased abundance of Lead] which affects maintenance of cell number, in CA3 Region, Hippocampal (PMID 30836164)
- [[lead chloride results in increased abundance of Lead] which co-treated with decabromobiphenyl ether] affects maintenance of cell number, in CA1 Region, Hippocampal (PMID 30836164)
- [[lead chloride results in increased abundance of Lead] which co-treated with decabromobiphenyl ether] affects maintenance of cell number, in CA3 Region, Hippocampal (PMID 30836164)
- [lead chloride results in increased abundance of Lead] which affects male gonad development, in Testis (PMID 31647946)
- Dietary Fats promotes the reaction [Lead results in decreased memory] (PMID 34742682)
- fisetin inhibits the reaction [Lead results in decreased memory] (PMID 31539617)
- Lead promotes the reaction [Dietary Fats results in decreased memory] (PMID 34742682)
- Lead results in decreased memory, in Hippocampus (PMID 38160928)
- Lead results in decreased memory (PMID 31539617, 34742682)
- Tretinoin inhibits the reaction [Dietary Fats promotes the reaction [Lead results in decreased memory]] (PMID 34742682)
- Tretinoin inhibits the reaction [Lead promotes the reaction [Dietary Fats results in decreased memory]] (PMID 34742682)
- [lead acetate results in increased abundance of Lead] which results in increased microglial cell activation, in Hippocampus, Microglia (PMID 36308466)
- [lead acetate results in increased abundance of Lead] which results in increased microglial cell activation, in Microglia, Cell Line (PMID 36308466)
- [[[lead acetate results in increased abundance of Lead] which results in increased positive regulation of reactive oxygen species metabolic process] which results in increased abundance of Reactive Oxygen Species] which results in increased microglial cell activation, in Microglia, Cell Line (PMID 36308466)
- [[lead acetate results in increased abundance of Lead] which affects mitochondrial calcium ion homeostasis] which affects the localization of Calcium, in Microglia, Cell Line, Mitochondria (PMID 36308466)
- [lead acetate results in increased abundance of Lead] which results in increased mitochondrial depolarization, in Spermatozoa, Mitochondria (PMID 36484981)
- Taurine inhibits the reaction [[lead acetate results in increased abundance of Lead] which results in increased mitochondrial depolarization], in Spermatozoa, Mitochondria (PMID 36484981)
- [lead nitrate results in increased abundance of Lead] which affects mitochondrial membrane, in Insulin-Secreting Cells, Cells, Cultured, Mitochondrial Membranes (PMID 33038468)
- [[lead nitrate results in increased abundance of Lead] which affects mitochondrial membrane] which results in decreased abundance of Arachidonic Acid, in Insulin-Secreting Cells, Cells, Cultured, Mitochondrial Membranes (PMID 33038468)
- [[lead nitrate results in increased abundance of Lead] which affects mitochondrial membrane] which results in decreased abundance of Fatty Acids, in Insulin-Secreting Cells, Cells, Cultured, Mitochondrial Membranes (PMID 33038468)
- [[lead nitrate results in increased abundance of Lead] which affects mitochondrial membrane] which results in decreased abundance of Palmitic Acid, in Insulin-Secreting Cells, Cells, Cultured, Mitochondrial Membranes (PMID 33038468)
- [[lead nitrate results in increased abundance of Lead] which affects mitochondrial membrane] which results in decreased abundance of stearic acid, in Insulin-Secreting Cells, Cells, Cultured, Mitochondrial Membranes (PMID 33038468)
- [[lead nitrate results in increased abundance of Lead] which affects mitochondrial membrane] which results in increased abundance of Docosahexaenoic Acids, in Insulin-Secreting Cells, Cells, Cultured, Mitochondrial Membranes (PMID 33038468)
- [[lead nitrate results in increased abundance of Lead] which affects mitochondrial membrane] which results in increased abundance of Linoleic Acid, in Insulin-Secreting Cells, Cells, Cultured, Mitochondrial Membranes (PMID 33038468)
- [[lead nitrate results in increased abundance of Lead] which affects mitochondrial membrane] which results in increased abundance of palmitoleic acid, in Insulin-Secreting Cells, Cells, Cultured, Mitochondrial Membranes (PMID 33038468)
- [lead nitrate results in increased abundance of Lead] which affects mitochondrial membrane organization, in Insulin-Secreting Cells, Cells, Cultured, Mitochondrial Membranes (PMID 33038468)
- [[lead nitrate results in increased abundance of Lead] which affects mitochondrial membrane organization] which results in increased potassium ion transport, in Insulin-Secreting Cells, Cells, Cultured, Mitochondrial Membranes (PMID 33038468)
- [[lead nitrate results in increased abundance of Lead] which affects mitochondrial membrane organization] which results in increased proton transmembrane transport, in Insulin-Secreting Cells, Cells, Cultured, Mitochondrial Membranes (PMID 33038468)
- [Copper co-treated with Lead co-treated with Cadmium co-treated with Zinc co-treated with Mercury co-treated with Chromium co-treated with Manganese co-treated with Nickel] affects mitotic cell cycle process, in Epidermis, Cell Line (PMID 28035397)
- [[Copper co-treated with Lead co-treated with Cadmium co-treated with Zinc co-treated with Mercury co-treated with Chromium co-treated with Manganese co-treated with Nickel] affects mitotic cell cycle process] which results in decreased mitotic G1 phase, in Epidermis, Cell Line (PMID 28035397)
- [[Copper co-treated with Lead co-treated with Cadmium co-treated with Zinc co-treated with Mercury co-treated with Chromium co-treated with Manganese co-treated with Nickel] affects mitotic cell cycle process] which results in decreased mitotic G2 phase, in Epidermis, Cell Line (PMID 28035397)
- [[Copper co-treated with Lead co-treated with Cadmium co-treated with Zinc co-treated with Mercury co-treated with Chromium co-treated with Manganese co-treated with Nickel] affects mitotic cell cycle process] which results in increased mitotic S phase, in Epidermis, Cell Line (PMID 28035397)
- [lead chloride results in increased abundance of Lead] which results in decreased NADH dehydrogenase (ubiquinone) activity, in Testis, Mitochondria (PMID 31647946)
- [lead nitrate results in increased abundance of Lead] which results in decreased NADH dehydrogenase (ubiquinone) activity, in Insulin-Secreting Cells, Cells, Cultured, Mitochondria (PMID 33038468)
- [lead acetate results in increased abundance of Lead] which results in increased necrotic cell death, in Hepatocytes (PMID 38180308)
- [lead acetate results in increased abundance of Lead] which results in increased negative regulation of canonical Wnt signaling pathway, in Bone Marrow, Hematopoietic Stem Cells (PMID 37436718)
- [[lead acetate results in increased abundance of Lead] which results in increased negative regulation of canonical Wnt signaling pathway] which results in increased negative regulation of cell population proliferation, in Bone Marrow, Hematopoietic Stem Cells (PMID 37436718)
- [lead acetate results in increased abundance of Lead] which results in increased negative regulation of synapse assembly, in Retinal Neurons (PMID 28050121)
- [lead acetate results in increased abundance of Lead] which results in increased neuron death, in CA3 Region, Hippocampal (PMID 36308466)
- N-(1,2,3,5,6,7-hexahydro-S-indacen-4-ylcarbamoyl)-4-(2-hydroxy-2-propanyl)-2-furansulfonamide inhibits the reaction [[lead acetate results in increased abundance of Lead] which results in increased neuron death], in CA3 Region, Hippocampal (PMID 36308466)
- Lead results in decreased neuron projection, in CA3 Region, Hippocampal (PMID 38160928)
- Lead results in decreased neuron projection, in Entorhinal Cortex (PMID 38160928)
- Lead results in increased NIK/NF-kappaB signaling, in RAW 264.7 Cells (PMID 26518054)
- [lead acetate results in increased abundance of Lead] which results in increased oligodendrocyte cell fate specification, in Hippocampus, Oligodendroglia (PMID 32458983)
- [lead acetate results in increased abundance of Lead] which results in decreased oligodendrocyte progenitor proliferation, in Lateral Ventricles, Corpus Callosum, Oligodendrocyte Precursor Cells (PMID 39150886)
- [lead nitrate results in increased abundance of Lead] inhibits the reaction [[Ascorbic Acid co-treated with beta-glycerophosphoric acid] results in increased osteoblast differentiation], in Bone and Bones, Cell Line (PMID 30731080)
- Lead affects osteoclast development, in Tibia (PMID 26518054)
- [lead chloride results in increased abundance of Lead] which results in decreased peptidyl-lysine acetylation, in Testis (PMID 31647946)
- [lead chloride results in increased abundance of Lead] which results in decreased peptidyl-lysine acetylation, in Spermatogonia (PMID 31647946)
- [lead chloride results in increased abundance of Lead] which results in decreased peptidyl-lysine acetylation, in Seminiferous Tubules, Spermatozoa (PMID 31647946)
- [lead chloride results in increased abundance of Lead] which results in decreased peptidyl-lysine acetylation, in Spermatocytes (PMID 31647946)
- [lead chloride results in increased abundance of Lead] which results in decreased peptidyl-lysine acetylation, in Spermatids (PMID 31647946)
- [lead chloride results in increased abundance of Lead] which results in decreased peptidyl-lysine succinylation, in Testis (PMID 31647946)
- [lead chloride results in increased abundance of Lead] which results in decreased peptidyl-lysine succinylation, in Spermatogonia (PMID 31647946)
- [lead chloride results in increased abundance of Lead] which results in decreased peptidyl-lysine succinylation, in Seminiferous Tubules, Spermatozoa (PMID 31647946)
- [[lead acetate results in increased abundance of Lead] which results in increased positive regulation of reactive oxygen species biosynthetic process] which results in increased abundance of Reactive Oxygen Species, in Microglia, Cell Line, Mitochondria (PMID 36308466)
- MitoTEMPO inhibits the reaction [[[lead acetate results in increased abundance of Lead] which results in increased positive regulation of reactive oxygen species biosynthetic process] which results in increased abundance of Reactive Oxygen Species], in Microglia, Cell Line, Mitochondria (PMID 36308466)
- 1,2-bis(2-aminophenoxy)ethane-N,N,N',N'-tetraacetic acid inhibits the reaction [[[lead acetate results in increased abundance of Lead] which results in increased positive regulation of reactive oxygen species metabolic process] which results in increased abundance of Reactive Oxygen Species], in Microglia, Cell Line (PMID 36308466)
- Lead results in increased positive regulation of type II interferon production, in Bone Marrow, Macrophages (PMID 33483752)
- [lead acetate results in increased abundance of Lead] which results in decreased postsynaptic density protein 95 clustering, in Hippocampus (PMID 26660114)
- [lead acetate results in increased abundance of Lead] which results in increased protein oxidation, in Testis (PMID 36484981)
- [lead acetate results in increased abundance of Lead] which results in increased protein oxidation, in Spermatozoa (PMID 36484981)
- Taurine inhibits the reaction [[lead acetate results in increased abundance of Lead] which results in increased protein oxidation], in Testis (PMID 36484981)
- Taurine inhibits the reaction [[lead acetate results in increased abundance of Lead] which results in increased protein oxidation], in Spermatozoa (PMID 36484981)
- [lead chloride results in increased abundance of Lead] which results in decreased pyruvate kinase activity, in Testis (PMID 31647946)
- [lead acetate results in increased abundance of Lead] which affects pyruvate metabolic process, in Testis (PMID 34508822)
